Pathway figure: Kruppel-like factors in lymphocyte biology
Paper: Kruppel-like factors in lymphocyte biology. Geoffrey T. Hart, et al. J Immunol. ;188(2):521-526. PMC3257580, F1
Text mining of the figure suggests these Homo sapiens genes: CD4, KLF2, KLF13, KLF4, KLF10, KLF3

Caption: The figure illustrates known roles of KLFs in various aspects of lymphocyte differentiation and function. The KLFs written in green promote the indicated activity, while KLFs indicted by red text inhibit the response. Note that KLFs expressed in the same cell may cooperate or antagonize with each other. The role of KLF2 and KLF4 in control of T cell quiescence is shown with a dotted line, since the physiological significance of this pathway is unclear. The capacity of KLF3 to oppose KLF2 in control of some lymphocyte trafficking molecules has been shown in B cells but not yet addressed in T cells, hence KLF3 is written in parenthesis. Details of individual functions are provided in the text.
